Genomic Landscape of HIV-Associated Plasmablastic Lymphoma
The Genomic Landscape of HIV-Associated Plasmablastic Lymphoma. Ralf Küppers. Blood Cancer Discov. 2020 Jul;1(1):23-25. PMC8500707, F1

Genetic lesions in PBL. The graph summarizes main genetic lesions and other factors in the pathogenesis of PBL reported by Liu and colleagues (), and also findings from earlier work (EBV infection, MYC translocations). Mutations in STAT3, JAK1/2, NOTCH1, and RAS stand exemplarily for mutations in various members of each of these pathways or gene families. NOTCH-IC is the intracellular part of NOTCH that is cleaved upon receptor activation and then functions as a transcription factor. The RAS–MAPK pathway is normally activated through binding of ligands to receptor tyrosine kinases (RTK). Black arrows denote signaling steps; blue arrows denote the link between genetic lesions and the corresponding gene products.

Possible Homo sapiens genes, matched automatically to the figure's text: CD44, MYC, NOTCH1
